aqp12 (ZFIN:ZDB-GENE-040718-310)
Organism: Danio rerio
Type: Gene Ontology causal activity model

Annotated activities:
- aqp12 acts causally upstream of or within cellular response to estrogen stimulus [direct assay: PMID 18618001]